Complex: INIP-INTS3-NABP1 complex
Species: Homo sapiens
Database: CORUM
Description: NABP1 and NABP2 form two separate complexes with similar structures, and both are required for efficient homologous recombination dependent repair of DNA double strand breaks (DSBs) and ataxia telangiectasia-mutated (ATM)-dependent signaling pathways. NABP complexes are also required for cellular resistance to ionizing radiation.
Synonyms: SSB2-INTS3-SSBIP1 complex
Functions: double-strand break repair via homologous recombination; nucleus; signal transduction; response to ionizing radiation
Cell line: HEK293 cells
Purification: anti tag coimmunoprecipitation; molecular sieving
Reference: PMID 19605351

Subunits (3):
- NABP1 (nucleic acid binding protein 1): SOSS complex subunit B2
- INIP (INTS3 and NABP interacting protein): SOSS complex subunit C
- INTS3 (integrator complex subunit 3): Integrator complex subunit 3
